RHEA:70291: 3-(2-aminophenyl)-3-oxopropanal = quinolin-4-ol + H2O

Participants:
- 3-(2-aminophenyl)-3-oxopropanal: CHEBI:180899; formula C9H9NO2, charge 0; SMILES Nc1ccccc1C(=O)CC=O
- quinolin-4-ol: CHEBI:15815; formula C9H7NO, charge 0; SMILES Oc1ccnc2ccccc12
- H2O [water]: CHEBI:15377; formula H2O, charge 0; SMILES O
Reaction SMILES (left to right): NC1=CC=CC=C1C(=O)CC=O>>OC1=CC=NC2=C1C=CC=C2.[H]O[H]
Status: approved, chemically balanced.
Comment: This reaction can occur spontaneously

Literature: PMID:13843767, PMID:4017223
